Source: MetaCyc pathway diagram

Processes:
1. UDP-α-D-glucose + a hydroxylated fatty acid => UDP + H+ + a β-D-glucosyloxyfatty acid
   catalysed by: UDP-glucose:hydroxy fatty acid glucosyltransferase; fatty acid-β-glucosyltransferase
2. a β-D-glucosyloxyfatty acid + UDP-α-D-glucose => H+ + a sophorosyloxyfatty acid + UDP
   catalysed by: fatty acid-β-glucosyltransferase; UDP-glucose:β-D-glucosyloxy fatty acid glucosyltransferase
3. a sophorosyloxyfatty acid + acetyl-CoA => coenzyme A + a sophorosyloxyfatty acid O(6'')-acetate
   catalysed by: acetyl-CoA:sophorosyloxyfatty acid acetyltransferase
4. acetyl-CoA + a sophorosyloxyfatty acid O(6'')-acetate => coenzyme A + a sophorosyloxyfatty acid 6',6''-diacetate
   catalysed by: acetyl-CoA:sophorosyloxyfatty acid acetyltransferase
5. O2 + a long-chain fatty acid + a reduced [NADPH-hemoprotein reductase] => an oxidized [NADPH-hemoprotein reductase] + H2O + an ω-hydroxy long-chain fatty acid
   catalysed by: long-chain fatty acid ω/(ω-1) hydroxylase; long-chain fatty acid ω-hydroxylase
6. H+ + NADPH + O2 + a long-chain fatty acid => an (ω-1)-hydroxy long-chain fatty acid + NADP+ + H2O
   catalysed by: long-chain fatty acid ω/(ω-1) hydroxylase

Pathway name: sophorolipid biosynthesis

Identifier: SOPHOROSYLOXYDOCOSANOATE-SYN-PWY
